Curated chemical-gene interactions, Comparative Toxicogenomics Database
Organism: Oreochromis mossambicus

The compound results in decreased expression of mRNA:
- GHR, GHR1, IGF1 (PMID 19101654)

The compound results in increased expression of mRNA:
- ESR1, ESR2 (PMID 19101654)

The compound results in decreased expression of protein:
- IGF1 (PMID 19101654)

Compound: Estradiol (MeSH D004958)
